SynGO synapse annotation of Syn1
GO-CAM causal activity model. Organism: Mus musculus.
Rationale: Synapsin I KO mice are viable and show no effect on basal synaptic transmission. Mice lacking synapsin I exhibit a selective increase in paired pulse facilitation, with no major alterations in other synaptic parameters such as long-term potentiation.. Experimental description: M&M: Generationof Murine Synapsin I Null Mutants by Homologous Recombination In ES Cells. tandard procedures were used to record synaptic responses from hippocampal slices prepared from control and mutant mice.
Gene products: Syn1

Annotated activities:
1. activity of Syn1 [field potential recording, knockout: PMID 7902212]
   part of: synaptic vesicle cycle (occurs in Schaffer collateral - CA1 synapse) [PMID 7902212]